mitiglinide
Homo sapiens, Comparative Toxicogenomics Database, MeSH C087255

Interactions in context:
- [KCNJ11 mutant form co-treated with ABCC8 mutant form] results in increased susceptibility to mitiglinide (PMID 22209866)

Effects on cell and tissue processes:
- [epigallocatechin gallate affects regulation of cellular metabolic process] which results in increased abundance of mitiglinide, in HT29 Cells (PMID 32512070)
